Olfr1427 (MGI:MGI:3031261)
GO-CAM causal activity model. Organism: Mus musculus.

Annotated activities:
- Or4z4 acts causally upstream of or within sensory perception of smell [sequence alignment: PMID 14611657]
- Or4z4 acts causally upstream of or within G protein-coupled receptor signaling pathway [sequence alignment: PMID 14611657]
- Or4z4 has olfactory receptor activity [sequence alignment: PMID 14611657]
Other statements:
- Or4z4 (located in membrane) [sequence alignment: PMID 14611657]